Thr_leader regulon
Salmonella typhimurium LT2, RegPrecise 3

Biological process: Threonine biosynthesis
Regulator family: RF00506
Regulog: Thr_leader - Enterobacteriales
Regulator type: RNA regulatory element
Size: 3 genes in 1 operons
Method: comparative genomics reconstruction; positions are relative to the first gene's start codon

Regulated operons:
- thrA-thrB-thrC. Element: GAACCGCATCAGCAC... at -145 (score 124.5). Genes: thrA (STM0002): Aspartokinase (EC 2.7.2.4) / Homoserine dehydrogenase (EC 1.1.1.3); thrB (STM0003): Homoserine kinase (EC 2.7.1.39); thrC (STM0004): Threonine synthase (EC 4.2.3.1).
